UGT1A10: pathway-derived functional interactions
Reactome functional interaction network. Organism: Homo sapiens.

UGT1A10 is acted on by [expression control] CEBPB, PPARG, RARA.